Reaction: H2O + p-Nitrophenyl-beta-D-cellotrioside <-> Cellotriose + p-Nitrophenol (SABIO-RK)

Bacillus sp.: cellulase (EC 3.2.1.4), P29019. Source: Site-directed mutagenesis of the putative active site of endoglucanase K from Bacillus sp. KSM-330 (PMID 8075149).
  - p-Nitrophenyl-beta-D-cellotrioside + H2O => Cellotriose + p-Nitrophenol; recombinant; pH 5.2, 40 °C; Km(p-Nitrophenyl-beta-D-cellotrioside) 0.0015 M, concentration(p-Nitrophenyl-beta-D-cellotrioside) 0.0008 to 0.008 M, kcat 0.02167 s^-1
  - H2O + p-Nitrophenyl-beta-D-cellotrioside => p-Nitrophenol + Cellotriose
  - p-Nitrophenyl-beta-D-cellotrioside + H2O => Cellotriose + p-Nitrophenol
  - H2O + p-Nitrophenyl-beta-D-cellotrioside => Cellotriose + p-Nitrophenol
  - p-Nitrophenyl-beta-D-cellotrioside + H2O => p-Nitrophenol + Cellotriose